Relations of Homo sapiens EXTL3 in KEGG, through Pathway Commons
Pathway Commons derived these pairs by rule from the database's reactions. Any PMIDs belong to those reactions, and may not test the pair.

EXTL3 catalyses a step that follows the step catalysed by A4GALT; ABO; ALG13; ALG14; ALG5; B3GALNT1; B3GALT1; B3GALT2; B3GALT4; B3GALT5; B3GALT6; B3GAT2 [PMID 9450183, 9473480, 9479495, 9506957, 10318803, 10783264 and 4 more]; B3GLCT; B3GNT3; B3GNT5; B3GNT6; B4GALNT1; B4GALT1; B4GALT2; B4GALT3; B4GALT4; B4GALT5; B4GALT6; B4GALT7; B4GAT1.
EXTL3 catalyses a step that follows the step catalysed by C1GALT1; CHPF2; CHSY1; CSGALNACT2; DPAGT1; DPM2; ENTPD3; EXT1 [PMID 7550340, 8782816, 9037597, 9473480, 9479495, 9620772 and 5 more]; EXTL1; GALC; GALNT4; GBGT1; GCNT1; GCNT2; GCNT3; GCNT4; GLB1; GNE; GXYLT1; GYS2; LFNG; MGAT1; MGAT2; MGAT3; MGAT4B.
EXTL3 catalyses a step that follows the step catalysed by MGAT4C; MGAT5; MGAT5B; OGT; PFKP; PIGA; PIGC; PIGH; PIGP; PIGQ; PIGY; PLOD3; PNPT1; POGLUT1; POMGNT1; UCK1; UGCG; UGT1A1; UGT1A10; UGT1A3; UGT1A4; UGT1A5; UGT1A6; UGT1A7; UGT1A8.
EXTL3 catalyses a step that follows the step catalysed by UGT1A9; UGT2A1; UGT2A2; UGT2A3; UGT2B10; UGT2B11; UGT2B15; UGT2B17; UGT2B28; UGT2B4; UGT2B7; UGT8; XYLT1; XYLT2.
EXTL3 catalyses a step that precedes the step catalysed by A4GALT; ABO; AK3; ALG13; ALG14; ALG5; B3GALNT1; B3GALT4; B3GALT5; B3GLCT; B3GNT3; B3GNT5; B3GNT6; B4GALNT1; B4GALT3; B4GALT6; B4GAT1; C1GALT1; CHPF2; CHSY1; CSGALNACT2; DPAGT1; DPM2; ENTPD3; ENTPD5.
EXTL3 catalyses a step that precedes the step catalysed by EXT1 [PMID 7550340, 8782816, 9037597, 9450183, 9473480, 9479495 and 7 more]; EXTL1; GALC; GALNT4; GBGT1; GCNT1; GCNT2; GCNT3; GCNT4; GLB1; GNE; GXYLT1; LFNG; MGAT1; MGAT2; MGAT3; MGAT4B; MGAT4C; MGAT5; MGAT5B; OGT; PFKP; PIGA; PIGC; PIGH.
EXTL3 catalyses a step that precedes the step catalysed by PIGP; PIGQ; PIGY; PLOD3; PNPT1; POGLUT1; POMGNT1; RRM1; UGCG; UGT1A1; UGT1A10; UGT1A3; UGT1A4; UGT1A5; UGT1A6; UGT1A7; UGT1A8; UGT1A9; UGT2A1; UGT2A2; UGT2A3; UGT2B10; UGT2B11; UGT2B15; UGT2B17.
EXTL3 catalyses a step that precedes the step catalysed by UGT2B28; UGT2B4; UGT2B7; UGT8.